L-threonine biosynthesis in Daucus carota (Wild carrot)

Class: Amino-acid biosynthesis

Sub-pathway: L-threonine from L-aspartate
Step 1 of 5: Bifunctional aspartokinase/homoserine dehydrogenase, chloroplastic, UniProt P37142, EC 2.7.2.4, 1.1.1.3
  L-aspartate 4-semialdehyde + NADPH + H(+) => L-homoserine + NADP(+) [RHEA:15761]
  L-aspartate 4-semialdehyde + NADH + H(+) => L-homoserine + NAD(+) [RHEA:15757]
  L-aspartate + ATP => 4-phospho-L-aspartate + ADP [RHEA:23776]
  Cofactors: a metal cation
  Location: Plastid, chloroplast
  Evidence for the pathway: by similarity
Step 3 of 5: Bifunctional aspartokinase/homoserine dehydrogenase, chloroplastic, UniProt P37142, EC 2.7.2.4, 1.1.1.3
  L-aspartate 4-semialdehyde + NADPH + H(+) => L-homoserine + NADP(+) [RHEA:15761]
  L-aspartate 4-semialdehyde + NADH + H(+) => L-homoserine + NAD(+) [RHEA:15757]
  L-aspartate + ATP => 4-phospho-L-aspartate + ADP [RHEA:23776]
  Cofactors: a metal cation
  Location: Plastid, chloroplast
  Function: Bifunctional aspartate kinase and homoserine dehydrogenase that catalyzes the first and the third steps toward the synthesis of lysine, methionine and threonine from aspartate.
  Evidence for the pathway: by similarity
